Source: MetaCyc pathway diagram

Processes:
1. D-glucopyranose 6-phosphate <=> α-D-glucopyranose 1-phosphate
   catalysed by: AlgC; PgmA; PgmA (needs or is activated by Mg2+, α-glucose 1,6-bisphosphate); Pgm (needs or is activated by α-glucose 1,6-bisphosphate, Mg2+, cys) (inhibited by Mn2+, α-D-glucopyranose 1-phosphate, GTP, dTDP, Fe2+, acetyl-CoA, p-chloromercuribenzoate, coenzyme A, Cu+, Al3+, Be2+, α-glucose 1,6-bisphosphate); PGM 1 [cytoplasm]; phosphoglucomutase; PgcA; PgmA (inhibited by β-D-fructose 2,6-bisphosphate); PGM 2; phosphoglucomutase-2 (inhibited by Li+); phosphoglucomutase-1; PGM 2 (needs or is activated by Mg2+); phosphoglucomutase (needs or is activated by his, 1H-imidazole, cys, Mg2+, α-glucose 1,6-bisphosphate) (inhibited by vanadate); StpPGM
2. ATP + H+ + α-D-glucopyranose 1-phosphate => diphosphate + ADP-α-D-glucose
   catalysed by: GlgC; Cre13.g567950.t1.1 (needs or is activated by 3-phospho-D-glycerate); GlgC (needs or is activated by Mg2+, hexanediol 1,6-bisphosphate, pyruvate, β-D-fructose 1,6-bisphosphate, PLP) (inhibited by diphosphate, AMP); ADP-glucose pyrophosphorylase (Cre13.g567950.t1.1, 136037) (needs or is activated by 3-phospho-D-glycerate) (inhibited by phosphate); AGPase (STGLL, STGLS) (needs or is activated by 3-phospho-D-glycerate [plastid]) (inhibited by phosphate [plastid]); 136037; AGPase (Adg1, Adg2) (needs or is activated by 3-phospho-D-glycerate [chloroplast]) (inhibited by phosphate [chloroplast])
3. ADP-α-D-glucose + a 1,4-α-D-glucan <=> a 1,4-α-D-glucan + ADP
   catalysed by: SSIII; AT5G24300 [chloroplast stroma]; SSI; GBSII; GlgA (inhibited by ADP)
4. a 1,4-α-D-glucan => a glycogen
   catalysed by: GlgB

The pathway described above is: glycogen biosynthesis I (from ADP-D-Glucose)

Identifier: GLYCOGENSYNTH-PWY
